Pathway figure: Proposed anthocyanin biosynthetic pathway in the ray florets of chrysanthemum
Paper: Cloning and Functional Characterization of Dihydroflavonol 4-Reductase Gene Involved in Anthocyanin Biosynthesis of Chrysanthemum. Sun-Hyung Lim, et al. Int J Mol Sci. 2020 Nov;21(21):7960. PMC7663526, F9
Possible Homo sapiens genes, matched automatically to the figure's text: LYST, CHRDL1

Caption: The proposed anthocyanin biosynthetic pathway in the ray florets of chrysanthemum. The bold black lines indicate the biosynthetic pathway of cyanidin-based anthocyanins that are only accumulated in the ray florets of Chrysanthemum flowers. The abbreviations of enzyme names are as follows: CHS, chalcone synthase; CHI, chalcone isomerase; F3H, flavanone 3-hydroxylase; FLS, flavonol synthase; F3′H, flavonoid 3′-hydroxylase; F3′5′H, flavonoid 3′,5′-hydroxylase, DFR, dihydroflavonol 4-reductase; ANS, anthocyanidin synthase; and UFGT, UDP-glucose: flavonoid 3-O-glucosyltransferase.
